Pathway figure: TAM receptor signaling pathways
Paper: Biology of the TAM Receptors. Greg Lemke. Cold Spring Harb Perspect Biol. 2013 Nov;5(11):a009076. PMC3809585, F2
Automatic matches of the figure's words to Homo sapiens gene names (unchecked): TAM, GRB2, CRK, STAT1, SOCS1

Caption: TAM receptor signaling pathways. (A) Free TAMs. As receptor dimers, activated TAM proteins drive a conventional RTK signaling pathway that is dominated by the phosphorylation and activation of Akt. The positions of major tyrosine autophosphorylation sites shared between Tyro3, Axl, and Mer are indicated (P). The tyrosine immediately downstream from the kinase domain (Y821 in human Axl) is bound by the SH2 domain of Grb2, which recruits the p85 subunit of PI3 kinase through an SH3 (Grb2)-proline-rich domain (p85) interaction. Alternatively, p85 can bind this phosphotyrosine directly using its own SH2 domain. P85 also binds to the indicated phosphotyrosine within the kinase domain (see, e.g., ). Mobilization of the joint p85/p110 PI3K complex results in the downstream phosphorylation and activation of Akt. Mer activation has also been found to drive the downstream activation of PLC-γ, by a mechanism that is not delineated biochemically (). These pathways are required for TAM regulation of cell survival and the mobilization of the actin cytoskeleton required for the engulfment of apoptotic cells by phagocytes. (B) TAM receptors complexed with the type I interferon receptor (IFNAR). In dendritic cells, TAM receptors—when activated by the binding of a TAM ligand—form a coimmunoprecipitable complex specifically with the R1 (or α) chain of the IFNAR (). This may be associated with the activation of Jak1 (J1) (). Direct activation of the hybrid TAM-IFNAR receptor by the addition of Gas6 leads to the rapid tyrosine phosphorylation and activation of Stat1. This dimeric transcription factor then translocates to the nucleus, where it drives the expression of the cytoplasmic cytokine inhibitors SOCS1 and 3. This pathway is required for the inhibition of inflammatory responses in dendritic cells (; ). See text for details.
